Candidate Homo sapiens genes, from OCR of the figure and alias matching: VWF, ACE2, TMPRSS2, MYD88, ICAM1, SON

Caption: (Upper figure) Proposed mechanisms for the beneficial effects of statins in SARS-CoV-2 infection. Cellular pathways altered by statins during the course of infection in COVID-19 patients. Surface expression of ACE2 in epithelial and endothelial cells is enhanced by statins. Statins also mitigate the MYD88–NF-κB pathway and the ensuing proinflammatory cytokine response following interaction of SARS-CoV-2 with toll-like receptors (TLRs). The anti-thrombotic effects of statins are mediated by suppressive effects on tissue factor, and cytosolic phospholipase A2 (cPLA2)-induced thromboxane A2 (TXA2) synthesis and inactivated endothelial cells and platelets, respectively. Statins have also been suggested to decrease plasma membrane cholesterol content in the host cells, which can interfere with the replication of virus particles. (Lower figure) Proposed mechanisms for the anti-thrombotic effects of statins in SARS-CoV-2 infection SARS-CoV-2 induces activation of endothelial cells and the release of pro-inflammatory cytokines, which can lead to:1) over-expression of adhesion molecules (e.g. P-selectins, intercellular adhesion molecule 1 (ICAM-1), von Willebrand factor, αvβ3) and further release of proinflammatory cytokines; 2) increased recruitment of leukocytes and platelets; 3) activated endothelial cells also express tissue factor, which activates factor VII, factor Xa, and thrombin formation; 4) fibrinogen is cleaved into fibrin by thrombin; 5) thrombin is essential for thrombus formation; 6)pro-inflammatory factors can also promote coagulation and accelerate platelet activation and thrombus formation; and 7)statins downregulate proinflammatory cytokine release from endothelial cells and mitigate coagulation cascade. Moreover, statins interfere with SARS-CoV-2 entry intoACE2- expressing endothelial cells and ensuing endothelial activation (reproduced with permission from [])
Paper: Improved COVID-19 ICU admission and mortality outcomes following treatment with statins: a systematic review and meta-analysis. Amir Vahedian-Azimi, et al. Arch Med Sci. 2021;17(3):579-595. PMC8130467, F5
Pathway figure: Improved COVID-19 ICU admission and mortality outcomes following treatment with statins: a systematic review and meta-analysis
